(3alpha,14alpha)-3-hydroxy-14-methyl-13-vinylpodocarp-12-en-11-one (cpd35869) in ModelSEED biochemistry

formula C20H30O2, charge 0, mass 302.456; SMILES C=CC1=CC(=O)[C@@H]2C(CC[C@@H]3C(C)(C)[C@H](O)CC[C@@]23C)[C@@H]1C; InChIKey YIBIQGNVXNLHOE-ZIWUNDNJSA-N

Synonyms: 3alpha-ol-11-oxo-ent-cassa-12,15-diene; ent-3beta-hydroxy-cassa-12,15-diene-11-one

MetaCyc CPD-16675

Formed in:
- ent-11beta-Hydroxycassa-12,15-diene => (3alpha,14alpha)-3-hydroxy-14-methyl-13-vinylpodocarp-12-en-11-one (rxn44022)
- 2 O2 + 2 Reduced flavin + 3alpha-hydroxy-ent-cassa-12,15-diene <=> 3 H2O + 2 H+ + 2 Flavin + (3alpha,14alpha)-3-hydroxy-14-methyl-13-vinylpodocarp-12-en-11-one (rxn45910)
Consumed in:
- O2 + Reduced flavin + (3alpha,14alpha)-3-hydroxy-14-methyl-13-vinylpodocarp-12-en-11-one <=> H2O + H+ + Flavin + (2alpha,3alpha,14alpha)-2,3-dihydroxy-14-methyl-13-vinylpodocarp-12-en-11-one (rxn41733)